Reaction: Homoglutathione-methylglyoxal hemithioacetal <-> (R)-S-Lactoylhomoglutathione (SABIO-RK)

Glycine max: lactoylglutathione lyase (EC 4.4.1.5).
  Homoglutathione-methylglyoxal hemithioacetal => (R)-S-Lactoylhomoglutathione; recombinant; pH 7.5, 30 °C; Km(Homoglutathione-methylglyoxal hemithioacetal) 6.602e-05 ± 2.559e-05 M, concentration(Homoglutathione-methylglyoxal hemithioacetal) 7.8e-05 to 0.000903 M, Vmax 5.705e-09 ± 7.22e-10 katal, concentration(unknown compound) 0.0005625 mg/ml